Organism: Thermoplasma volcanium (strain ATCC 51530 / DSM 4299 / JCM 9571 / NBRC 15438 / GSS1)

Member: Pyridoxal 5'-phosphate synthase subunit PdxS, gene pdxS (TV1027), UniProt Q979Y3, EC 4.3.3.6
  aldehydo-D-ribose 5-phosphate + D-glyceraldehyde 3-phosphate + L-glutamine = pyridoxal 5'-phosphate + L-glutamate + phosphate + 3 H2O + H(+) [RHEA:31507]
  Evidence for the pathway: by sequence model
Member: Pyridoxal 5'-phosphate synthase subunit PdxT, gene pdxT (TV0056), UniProt Q97CP5, EC 4.3.3.6, 3.5.1.2
  aldehydo-D-ribose 5-phosphate + D-glyceraldehyde 3-phosphate + L-glutamine = pyridoxal 5'-phosphate + L-glutamate + phosphate + 3 H2O + H(+) [RHEA:31507]
  L-glutamine + H2O = L-glutamate + NH4(+) [RHEA:15889]
  Evidence for the pathway: by sequence model

Pathway: pyridoxal 5'-phosphate biosynthesis (cofactor biosynthesis) in Thermoplasma volcanium (strain ATCC 51530 / DSM 4299 / JCM 9571 / NBRC 15438 / GSS1).
